Organism: Cupriavidus taiwanensis (strain DSM 17343 / BCRC 17206 / CCUG 44338 / CIP 107171 / LMG 19424 / R1) (Ralstonia taiwanensis (strain LMG 19424))

Sub-pathway: L-valine from pyruvate
Step 2 of 4: Ketol-acid reductoisomerase (NADP(+)), gene ilvC (RALTA_A1021), UniProt B3R3V4, EC 1.1.1.86
  (2R)-2,3-dihydroxy-3-methylbutanoate + NADP(+) = (2S)-2-acetolactate + NADPH + H(+) [RHEA:22068]
  (2R,3R)-2,3-dihydroxy-3-methylpentanoate + NADP(+) = (S)-2-ethyl-2-hydroxy-3-oxobutanoate + NADPH + H(+) [RHEA:13493]
  Cofactors: Mg(2+)
  Function: Involved in the biosynthesis of branched-chain amino acids (BCAA). Catalyzes an alkyl-migration followed by a ketol-acid reduction of (S)-2-acetolactate (S2AL) to yield (R)-2,3-dihydroxy-isovalerate. In the isomerase reaction, S2AL is rearranged via a Mg-dependent methyl migration to produce 3-hydroxy-3-methyl-2-ketobutyrate (HMKB). In the reductase reaction, this 2-ketoacid undergoes a metal-dependent reduction by NADPH to yield (R)-2,3-dihydroxy-isovalerate.
  Evidence for the pathway: by sequence model

Pathway: L-valine biosynthesis (amino-acid biosynthesis) in Cupriavidus taiwanensis (strain DSM 17343 / BCRC 17206 / CCUG 44338 / CIP 107171 / LMG 19424 / R1) (Ralstonia taiwanensis (strain LMG 19424)).
